melatonin degradation III
Source: HumanCyc, through Pathway Commons. Organism: Homo sapiens.
These relations were computed from reaction records, so a cited paper may support only one of the underlying steps.

Binary relations derived from the pathway's reactions:
- hydrogen peroxide is used to produce N-gamma-Acetyl-N-2-Formyl-5-Methoxykynurenamine.
- melatonin is used to produce N-gamma-Acetyl-N-2-Formyl-5-Methoxykynurenamine [PMID 4814344, 12044950].
- N-gamma-Acetyl-N-2-Formyl-5-Methoxykynurenamine is used to produce N-acetyl-5-methoxykynuramine, formate [PMID 12044950].
- hydrogen peroxide reacts with melatonin.

Genes (0): 
Small molecules (5): N-acetyl-5-methoxykynuramine; N-gamma-Acetyl-N-2-Formyl-5-Methoxykynurenamine; formate; hydrogen peroxide; melatonin